Pathway: protein glycosylation
Organism: Culex quinquefasciatus (Southern house mosquito) (Culex pungens)

Class: Protein modification

Member: O-glucosyltransferase rumi homolog, gene CPIJ013394, UniProt B0X1Q4, EC 2.4.1.-
  Location: Endoplasmic reticulum lumen. Secreted
  Function: Protein O-glucosyltransferase. Catalyzes the reaction that attaches glucose through an O-glycosidic linkage to a conserved serine residue found in the consensus sequence C-X-S-X-[PA]-C in epidermal growth factor-like repeats. Regulates Notch signaling by glucosylating Notch in the ER, glucosylation is required for the correct folding and cleavage of Notch.
  Evidence for the pathway: by similarity
